Synthesis of acylcarnitines (part 1 of 3)
Homo sapiens pathway, WikiPathways WP5423
Classified as: lipid metabolic pathway; eicosanoid metabolic pathway; inborn error of metabolism pathway; inherited metabolic disorder; fatty acid metabolic pathway; ketone bodies metabolic pathway; fatty acid degradation pathway; classic metabolic pathway; amino acid degradation pathway

Pathways connecting acylcarnitines important for biological  interpretation. Literature review at doi:10.33549/physiolres.935261.

This pathway was designed to facilitate data interpretation and better orientation in various acylcarnitines' metabolic origins. The map is divided into three sections: straight-chain fatty acids, branched-chain lipids, and odd-chain fatty acids.
The straight-chain fatty acid part describes the intermediates of β-oxidation from stearic acid to acetyl-CoA, intermediates of oleic acid, linoleic acid, α- and γ-linolenic acids, palmitoleic acid, docosahexaenoic and eicosapentaenoic acid complete degradation leading to acetyl-CoA, ω- and β-oxidation of dicarboxylic fatty acids, and partial β-oxidation of eicosanoids and docosanoids illustrated by prostaglandin E2 path. 
The branched-chain lipids part includes α- and β-oxidation of phytanic and pristanic acids and degradation of branched-chain fatty acids of the iso and anteiso series leading to intermediates of branched-chain amino acid degradation. Amino acid-related metabolism, including ketogenesis and biotin synthesis, is included to cover all metabolic origins of short-chain acylcarnitines and branched acyl side chains of cholestanoic acids are β-oxidized in the pathway of bile acid synthesis. Degradation of branched-acyls leads to the production of both acetyl-CoA and propionyl-CoA and their respective acylcarnitines.
The odd-chain fatty acids part illustrates the metabolic fate of pentadecanoic acid via β-oxidation, leading to six molecules of acetyl-CoA and one propionyl-CoA and their acylcarnitine counterparts.
All metabolites are annotated using shorthand notation for lipid structures, common names, and the most appropriate database identifiers from LIPID MAPS or the Human metabolome database.

Lipid shorthand nomenclature according to Liebisch et al. (ref 1) and Goslin (Kopczynski et al. (ref 2)

Steps of the pathway (the order is not curated; it follows the arrows of the diagram):
1. Stearic acid FA 18:0 is converted to CoA 18:0
2. Stearic acid FA 18:0 is converted to FA 18:0;18OH
3. CoA 18:0 <=> CAR 18:0 (Rhea 44840; UniProtKB: P23786; Carnitine palmitoyltransferase 2 EC 2.3.1.21; UniprotKB: Q92523; Carnitine palmitoyltransferase 1B EC 2.3.1.21; UniProtKB: P50416; Carnitine palmitoyltransferase 1A EC 2.3.1.21; PMID 9063439, 28916721)
4. CoA 18:0 is converted to CoA 18:1(2E)
5. CoA 18:1(2E) is converted to CoA 18:0;3OH[S]
6. CoA 18:0;3OH[S] is converted to CoA 18:0;3oxo
7. CoA 18:0;3OH[S] <=> CAR 18:0;3OH[S] (UniProtKB: P23786; Carnitine palmitoyltransferase 2 EC 2.3.1.21; UniprotKB: Q92523; Carnitine palmitoyltransferase 1B EC 2.3.1.21; UniProtKB: P50416; Carnitine palmitoyltransferase 1A EC 2.3.1.21; PMID 9063439, 28916721)
8. CoA 18:0;3oxo is converted to CoA 16:0 + CoA 2:0
9. CoA 16:0 <=> CAR 16:0 (Rhea 12661; UniProtKB: P23786; Carnitine palmitoyltransferase 2 EC 2.3.1.21; UniprotKB: Q92523; Carnitine palmitoyltransferase 1B EC 2.3.1.21; UniProtKB: P50416; Carnitine palmitoyltransferase 1A EC 2.3.1.21; PMID 9063439, 28916721)
10. CoA 16:0 is converted to CoA 16:1(2E)
11. CoA 16:1(2E) is converted to CoA 16:0;3OH[S]
12. CoA 16:0;3OH[S] is converted to CoA 16:0;3oxo
13. CoA 16:0;3OH[S] <=> CAR 16:0;3OH[S] (UniProtKB: P23786; Carnitine palmitoyltransferase 2 EC 2.3.1.21; UniprotKB: Q92523; Carnitine palmitoyltransferase 1B EC 2.3.1.21; UniProtKB: P50416; Carnitine palmitoyltransferase 1A EC 2.3.1.21; PMID 9063439, 28916721)
14. CoA 16:0;3oxo is converted to CoA 14:0 + CoA 2:0
15. CoA 14:0 <=> CAR 14:0 (Rhea 44832; UniProtKB: P23786; Carnitine palmitoyltransferase 2 EC 2.3.1.21; UniprotKB: Q92523; Carnitine palmitoyltransferase 1B EC 2.3.1.21; UniProtKB: P50416; Carnitine palmitoyltransferase 1A EC 2.3.1.21; UniProtKB: Q9UKG9; Carnitine O-octanoyltransferase EC 2.3.1.137; PMID 10486279, 9063439, 28916721)
16. CoA 14:0 is converted to CoA 14:1(2E)
17. CoA 14:1(2E) is converted to CoA 14:0;3OH[S]
18. CoA 14:0;3OH[S] is converted to CoA 14:0;3oxo
19. CoA 14:0;3OH[S] <=> CAR 14:0;3OH[S] (UniProtKB: P23786; Carnitine palmitoyltransferase 2 EC 2.3.1.21; UniprotKB: Q92523; Carnitine palmitoyltransferase 1B EC 2.3.1.21; UniProtKB: P50416; Carnitine palmitoyltransferase 1A EC 2.3.1.21; UniProtKB: Q9UKG9; Carnitine O-octanoyltransferase EC 2.3.1.137; PMID 10486279, 9063439, 28916721)
20. CoA 14:0;3oxo is converted to CoA 12:0 + CoA 2:0
21. CoA 12:0 <=> CAR 12:0 (Rhea 40279; UniProtKB: P23786; Carnitine palmitoyltransferase 2 EC 2.3.1.21; UniprotKB: Q92523; Carnitine palmitoyltransferase 1B EC 2.3.1.21; UniProtKB: P50416; Carnitine palmitoyltransferase 1A EC 2.3.1.21; UniProtKB: Q9UKG9; Carnitine O-octanoyltransferase EC 2.3.1.137; PMID 10486279, 9063439, 28916721)
22. CoA 12:0 is converted to CoA 12:1(2E)
23. CoA 12:1(2E) is converted to CoA 12:0;3OH[S]
24. CoA 12:0;3OH[S] is converted to CoA 12:0;3oxo
25. CoA 12:0;3OH[S] <=> CAR 12:0;3OH[S] (UniProtKB: P23786; Carnitine palmitoyltransferase 2 EC 2.3.1.21; UniprotKB: Q92523; Carnitine palmitoyltransferase 1B EC 2.3.1.21; UniProtKB: P50416; Carnitine palmitoyltransferase 1A EC 2.3.1.21; UniProtKB: Q9UKG9; Carnitine O-octanoyltransferase EC 2.3.1.137; PMID 10486279, 9063439, 28916721)
26. CoA 12:0;3oxo is converted to CoA 10:0 + CoA 2:0
27. CoA 10:0 <=> CAR 10:0 (Rhea 44828; UniProtKB: P23786; Carnitine palmitoyltransferase 2 EC 2.3.1.21; UniprotKB: Q92523; Carnitine palmitoyltransferase 1B EC 2.3.1.21; UniProtKB: P50416; Carnitine palmitoyltransferase 1A EC 2.3.1.21; UniProtKB: Q9UKG9; Carnitine O-octanoyltransferase EC 2.3.1.137; UniProtKB: P43155; Carnitine acetyltransferase EC 2.3.1.7; PMID 10486279, 9063439, 28916721)
28. CoA 10:0 is converted to CoA 10:1(2E)
29. CoA 10:1(2E) is converted to CoA 10:0;3OH[S]
30. CoA 10:0;3OH[S] is converted to CoA 10:0;3oxo
31. CoA 10:0;3OH[S] <=> CAR 10:0;3OH[S] (UniProtKB: P23786; Carnitine palmitoyltransferase 2 EC 2.3.1.21; UniprotKB: Q92523; Carnitine palmitoyltransferase 1B EC 2.3.1.21; UniProtKB: P50416; Carnitine palmitoyltransferase 1A EC 2.3.1.21; UniProtKB: Q9UKG9; Carnitine O-octanoyltransferase EC 2.3.1.137; UniProtKB: P43155; Carnitine acetyltransferase EC 2.3.1.7; PMID 10486279, 9063439, 28916721)
32. CoA 10:0;3oxo is converted to CoA 8:0 + CoA 2:0
33. CoA 8:0 <=> CAR 8:0 (Rhea 17101; UniProtKB: P23786; Carnitine palmitoyltransferase 2 EC 2.3.1.21; UniprotKB: Q92523; Carnitine palmitoyltransferase 1B EC 2.3.1.21; UniProtKB: P50416; Carnitine palmitoyltransferase 1A EC 2.3.1.21; UniProtKB: Q9UKG9; Carnitine O-octanoyltransferase EC 2.3.1.137; UniProtKB: P43155; Carnitine acetyltransferase EC 2.3.1.7; PMID 10486279, 9063439, 28916721)
34. CoA 8:0 is converted to CoA 8:1(2E)
35. CoA 8:1(2E) is converted to CoA 8:0;3OH[S]
36. CoA 8:0;3OH[S] is converted to CoA 8:0;3oxo
37. CoA 8:0;3OH[S] <=> CAR 8:0;3OH[S] (UniProtKB: P23786; Carnitine palmitoyltransferase 2 EC 2.3.1.21; UniprotKB: Q92523; Carnitine palmitoyltransferase 1B EC 2.3.1.21; UniProtKB: P50416; Carnitine palmitoyltransferase 1A EC 2.3.1.21; UniProtKB: Q9UKG9; Carnitine O-octanoyltransferase EC 2.3.1.137; UniProtKB: P43155; Carnitine acetyltransferase EC 2.3.1.7; PMID 10486279, 9063439, 28916721)
38. CoA 8:0;3oxo is converted to CoA 6:0 + CoA 2:0
39. CoA 6:0 <=> CAR 6:0 (Rhea 44972; UniprotKB: Q92523; Carnitine palmitoyltransferase 1B EC 2.3.1.21; UniProtKB: P50416; Carnitine palmitoyltransferase 1A EC 2.3.1.21; UniProtKB: Q9UKG9; Carnitine O-octanoyltransferase EC 2.3.1.137; UniProtKB: P43155; Carnitine acetyltransferase EC 2.3.1.7; PMID 10486279, 9063439)
40. CoA 6:0 is converted to CoA 6:1(2E)
41. CoA 6:1(2E) is converted to CoA 6:0;3OH[S]
42. CoA 6:0;3OH[S] is converted to CoA 6:0;3oxo
43. CoA 6:0;3OH[S] <=> CAR 6:0;3OH[S] (UniprotKB: Q92523; Carnitine palmitoyltransferase 1B EC 2.3.1.21; UniProtKB: P50416; Carnitine palmitoyltransferase 1A EC 2.3.1.21; UniProtKB: Q9UKG9; Carnitine O-octanoyltransferase EC 2.3.1.137; UniProtKB: P43155; Carnitine acetyltransferase EC 2.3.1.7; PMID 10486279, 9063439)
44. CoA 6:0;3oxo is converted to CoA 4:0 + CoA 2:0
45. CoA 4:0 <=> CAR 4:0 (Rhea 44980; UniProtKB: Q9UKG9; Carnitine O-octanoyltransferase EC 2.3.1.137; UniProtKB: P43155; Carnitine acetyltransferase EC 2.3.1.7; PMID 10486279)
46. CoA 4:0 is converted to CoA 4:1(2E)
47. CoA 4:1(2E) is converted to CoA 4:0;3OH[S]
48. CoA 4:0;3OH[S] is converted to CoA 4:0;3oxo
49. CoA 4:0;3OH[S] <=> CAR 4:0;3OH[S] (Rhea 45000; UniProtKB: Q9UKG9; Carnitine O-octanoyltransferase EC 2.3.1.137; UniProtKB: P43155; Carnitine acetyltransferase EC 2.3.1.7; PMID 10486279)
50. CoA 4:0;3oxo is converted to CoA 2:0
51. FA 18:0;18OH is converted to FA 18:0;18oxo
52. FA 18:0;18oxo is converted to FA 17:0;17COOH
53. FA 17:0;17COOH is converted to CoA 17:0;17COOH
54. CoA 17:0;17COOH <=> CAR 17:0;17COOH (UniProtKB: P23786; Carnitine palmitoyltransferase 2 EC 2.3.1.21; UniprotKB: Q92523; Carnitine palmitoyltransferase 1B EC 2.3.1.21; UniProtKB: P50416; Carnitine palmitoyltransferase 1A EC 2.3.1.21; PMID 9063439, 28916721)
55. CoA 17:0;17COOH is converted to CoA 17:1(2E);17COOH
56. CoA 17:1(2E);17COOH is converted to CoA 17:0;3OH[S];17COOH
57. CoA 17:0;3OH[S];17COOH is converted to CoA 17:0;3oxo;17COOH
58. CoA 17:0;3OH[S];17COOH <=> CAR 17:0;3OH[S];17COOH (UniProtKB: P23786; Carnitine palmitoyltransferase 2 EC 2.3.1.21; UniprotKB: Q92523; Carnitine palmitoyltransferase 1B EC 2.3.1.21; UniProtKB: P50416; Carnitine palmitoyltransferase 1A EC 2.3.1.21; PMID 9063439, 28916721)
59. CoA 17:0;3oxo;17COOH is converted to CoA 15:0;15COOH + CoA 2:0
60. CoA 15:0;15COOH <=> CAR 15:0;15COOH (Rhea 40283; UniProtKB: P23786; Carnitine palmitoyltransferase 2 EC 2.3.1.21; UniprotKB: Q92523; Carnitine palmitoyltransferase 1B EC 2.3.1.21; UniProtKB: P50416; Carnitine palmitoyltransferase 1A EC 2.3.1.21; PMID 9063439, 28916721)
61. CoA 15:0;15COOH is converted to CoA 15:1(2E);15COOH
62. CoA 15:1(2E);15COOH is converted to CoA 15:0;3OH[S];15COOH
63. CoA 15:0;3OH[S];15COOH is converted to CoA 15:0;3oxo;15COOH
64. CoA 15:0;3OH[S];15COOH <=> CAR 15:0;3OH[S];15COOH (UniProtKB: P23786; Carnitine palmitoyltransferase 2 EC 2.3.1.21; UniprotKB: Q92523; Carnitine palmitoyltransferase 1B EC 2.3.1.21; UniProtKB: P50416; Carnitine palmitoyltransferase 1A EC 2.3.1.21; PMID 9063439, 28916721)
65. CoA 15:0;3oxo;15COOH is converted to CoA 13:0;13COOH + CoA 2:0
66. CoA 13:0;13COOH <=> CAR 13:0;13COOH (UniProtKB: P23786; Carnitine palmitoyltransferase 2 EC 2.3.1.21; UniprotKB: Q92523; Carnitine palmitoyltransferase 1B EC 2.3.1.21; UniProtKB: P50416; Carnitine palmitoyltransferase 1A EC 2.3.1.21; UniProtKB: Q9UKG9; Carnitine O-octanoyltransferase EC 2.3.1.137; PMID 10486279, 9063439, 28916721)
67. CoA 13:0;13COOH is converted to CoA 13:1(2E);13COOH
68. CoA 13:1(2E);13COOH is converted to CoA 13:0;3OH[S];13COOH
69. CoA 13:0;3OH[S];13COOH is converted to CoA 13:0;3oxo;13COOH
70. CoA 13:0;3OH[S];13COOH <=> CAR 13:0;3OH[S];13COOH (UniProtKB: P23786; Carnitine palmitoyltransferase 2 EC 2.3.1.21; UniprotKB: Q92523; Carnitine palmitoyltransferase 1B EC 2.3.1.21; UniProtKB: P50416; Carnitine palmitoyltransferase 1A EC 2.3.1.21; UniProtKB: Q9UKG9; Carnitine O-octanoyltransferase EC 2.3.1.137; PMID 10486279, 9063439, 28916721)
71. CoA 13:0;3oxo;13COOH is converted to CoA 11:0;11COOH + CoA 2:0
72. CoA 11:0;11COOH <=> CAR 11:0;11COOH (UniProtKB: P23786; Carnitine palmitoyltransferase 2 EC 2.3.1.21; UniprotKB: Q92523; Carnitine palmitoyltransferase 1B EC 2.3.1.21; UniProtKB: P50416; Carnitine palmitoyltransferase 1A EC 2.3.1.21; UniProtKB: Q9UKG9; Carnitine O-octanoyltransferase EC 2.3.1.137; PMID 10486279, 9063439, 28916721)
73. CoA 11:0;11COOH is converted to CoA 11:1(2E);11COOH
74. CoA 11:1(2E);11COOH is converted to CoA 11:0;3OH[S];11COOH
75. CoA 11:0;3OH[S];11COOH is converted to CoA 11:0;3oxo;11COOH
76. CoA 11:0;3OH[S];11COOH <=> CAR 11:0;3OH[S];11COOH (UniProtKB: P23786; Carnitine palmitoyltransferase 2 EC 2.3.1.21; UniprotKB: Q92523; Carnitine palmitoyltransferase 1B EC 2.3.1.21; UniProtKB: P50416; Carnitine palmitoyltransferase 1A EC 2.3.1.21; UniProtKB: Q9UKG9; Carnitine O-octanoyltransferase EC 2.3.1.137; PMID 10486279, 9063439, 28916721)
77. CoA 11:0;3oxo;11COOH is converted to CoA 9:0;9COOH + CoA 2:0
78. CoA 9:0;9COOH <=> CAR 9:0;9COOH (UniProtKB: P23786; Carnitine palmitoyltransferase 2 EC 2.3.1.21; UniprotKB: Q92523; Carnitine palmitoyltransferase 1B EC 2.3.1.21; UniProtKB: P50416; Carnitine palmitoyltransferase 1A EC 2.3.1.21; UniProtKB: Q9UKG9; Carnitine O-octanoyltransferase EC 2.3.1.137; UniProtKB: P43155; Carnitine acetyltransferase EC 2.3.1.7; PMID 10486279, 9063439, 28916721)
79. CoA 9:0;9COOH is converted to CoA 9:1(2E);9COOH
80. CoA 9:1(2E);9COOH is converted to CoA 9:0;3OH[S];9COOH
81. CoA 9:0;3OH[S];9COOH is converted to CoA 9:0;3oxo;9COOH
82. CoA 9:0;3OH[S];9COOH <=> CAR 9:0;3OH[S];9COOH (UniProtKB: P23786; Carnitine palmitoyltransferase 2 EC 2.3.1.21; UniprotKB: Q92523; Carnitine palmitoyltransferase 1B EC 2.3.1.21; UniProtKB: P50416; Carnitine palmitoyltransferase 1A EC 2.3.1.21; UniProtKB: Q9UKG9; Carnitine O-octanoyltransferase EC 2.3.1.137; UniProtKB: P43155; Carnitine acetyltransferase EC 2.3.1.7; PMID 10486279, 9063439, 28916721)
83. CoA 9:0;3oxo;9COOH is converted to CoA 7:0;7COOH + CoA 2:0
84. CoA 7:0;7COOH <=> CAR 7:0;7COOH (UniprotKB: Q92523; Carnitine palmitoyltransferase 1B EC 2.3.1.21; UniProtKB: P50416; Carnitine palmitoyltransferase 1A EC 2.3.1.21; UniProtKB: Q9UKG9; Carnitine O-octanoyltransferase EC 2.3.1.137; UniProtKB: P43155; Carnitine acetyltransferase EC 2.3.1.7; PMID 10486279, 9063439)
85. CoA 7:0;7COOH is converted to CoA 7:1(2E);7COOH
86. CoA 7:1(2E);7COOH is converted to CoA 7:0;3OH[S];7COOH
87. CoA 7:0;3OH[S];7COOH is converted to CoA 7:0;3oxo;7COOH
88. CoA 7:0;3OH[S];7COOH <=> CAR 7:0;3OH[S];7COOH (UniprotKB: Q92523; Carnitine palmitoyltransferase 1B EC 2.3.1.21; UniProtKB: P50416; Carnitine palmitoyltransferase 1A EC 2.3.1.21; UniProtKB: Q9UKG9; Carnitine O-octanoyltransferase EC 2.3.1.137; UniProtKB: P43155; Carnitine acetyltransferase EC 2.3.1.7; PMID 10486279, 9063439)
89. CoA 7:0;3oxo;7COOH is converted to CoA 5:0;5COOH + CoA 2:0
90. CoA 5:0;5COOH <=> CAR 5:0;5COOH (UniProtKB: Q9UKG9; Carnitine O-octanoyltransferase EC 2.3.1.137; UniProtKB: P43155; Carnitine acetyltransferase EC 2.3.1.7; PMID 10486279)
91. CoA 5:0;5COOH is converted to CoA 5:1(2E);5COOH
92. CoA 5:1(2E);5COOH is converted to CoA 5:0;3OH[S];5COOH
93. CoA 5:0;3OH[S];5COOH is converted to CoA 5:0;3oxo;5COOH
94. CoA 5:0;3OH[S];5COOH <=> CAR 5:0;3OH[S];5COOH (UniProtKB: Q9UKG9; Carnitine O-octanoyltransferase EC 2.3.1.137; UniProtKB: P43155; Carnitine acetyltransferase EC 2.3.1.7; PMID 10486279)
95. CoA 5:0;3oxo;5COOH is converted to CoA 3:0;3COOH + CoA 2:0
96. CoA 3:0;3COOH <=> CAR 3:0;3COOH (UniProtKB: P43155; Carnitine acetyltransferase EC 2.3.1.7)
97. Docosahexaenoic acid FA 22:6(4Z,7Z,10Z,13Z,16Z,19Z) is converted to CoA 22:6(4Z,7Z,10Z,13Z,16Z,19Z)
98. CoA 22:6(4Z,7Z,10Z,13Z,16Z,19Z) <=> CAR 22:6(4Z,7Z,10Z,13Z,16Z,19Z) (UniprotKB: Q92523; Carnitine palmitoyltransferase 1B EC 2.3.1.21; UniProtKB: P50416; Carnitine palmitoyltransferase 1A EC 2.3.1.21; PMID 9063439)
99. CoA 22:6(4Z,7Z,10Z,13Z,16Z,19Z) is converted to CoA 22:7(2E,4Z,7Z,10Z,13Z,16Z,19Z)
100. CoA 22:7(2E,4Z,7Z,10Z,13Z,16Z,19Z) is converted to CoA 22:6(3E,7Z,10Z,13Z,16Z,19Z)
101. CoA 22:6(3E,7Z,10Z,13Z,16Z,19Z) is converted to CoA 22:6(2E,7Z,10Z,13Z,16Z,19Z)
102. CoA 22:6(2E,7Z,10Z,13Z,16Z,19Z) is converted to CoA 22:5(7Z,10Z,13Z,16Z,19Z);3OH[S]
103. CoA 22:6(2E,7Z,10Z,13Z,16Z,19Z) <=> CAR 22:6(2E,7Z,10Z,13Z,16Z,19Z) (UniprotKB: Q92523; Carnitine palmitoyltransferase 1B EC 2.3.1.21; UniProtKB: P50416; Carnitine palmitoyltransferase 1A EC 2.3.1.21; PMID 9063439)
104. CoA 22:5(7Z,10Z,13Z,16Z,19Z);3OH[S] is converted to CoA 22:5(7Z,10Z,13Z,16Z,19Z);3oxo
105. CoA 22:5(7Z,10Z,13Z,16Z,19Z);3OH[S] <=> CAR 22:5(7Z,10Z,13Z,16Z,19Z);3OH[S] (UniprotKB: Q92523; Carnitine palmitoyltransferase 1B EC 2.3.1.21; UniProtKB: P50416; Carnitine palmitoyltransferase 1A EC 2.3.1.21; PMID 9063439)
106. CoA 22:5(7Z,10Z,13Z,16Z,19Z);3oxo is converted to CoA 20:5(5Z,8Z,11Z,14Z,17Z) + CoA 2:0
107. CoA 20:5(5Z,8Z,11Z,14Z,17Z) <=> CAR 20:5(5Z,8Z,11Z,14Z,17Z) (UniProtKB: P23786; Carnitine palmitoyltransferase 2 EC 2.3.1.21; UniprotKB: Q92523; Carnitine palmitoyltransferase 1B EC 2.3.1.21; UniProtKB: P50416; Carnitine palmitoyltransferase 1A EC 2.3.1.21; PMID 9063439, 28916721)
108. CoA 20:5(5Z,8Z,11Z,14Z,17Z) is converted to CoA 20:6(2E,5Z,8Z,11Z,14Z,17Z)
109. CoA 20:6(2E,5Z,8Z,11Z,14Z,17Z) is converted to CoA 20:5(5Z,8Z,11Z,14Z,17Z);3OH[S]
110. CoA 20:5(5Z,8Z,11Z,14Z,17Z);3OH[S] is converted to CoA 20:5(5Z,8Z,11Z,14Z,17Z);3oxo
111. CoA 20:5(5Z,8Z,11Z,14Z,17Z);3OH[S] <=> CAR 20:5(5Z,8Z,11Z,14Z,17Z);3OH[S] (UniProtKB: P23786; Carnitine palmitoyltransferase 2 EC 2.3.1.21; UniprotKB: Q92523; Carnitine palmitoyltransferase 1B EC 2.3.1.21; UniProtKB: P50416; Carnitine palmitoyltransferase 1A EC 2.3.1.21; PMID 9063439, 28916721)
112. CoA 20:5(5Z,8Z,11Z,14Z,17Z);3oxo is converted to CoA 18:5(3Z,6Z,9Z,12Z,15Z) + CoA 2:0
113. CoA 18:5(3Z,6Z,9Z,12Z,15Z) <=> CAR 18:5(3Z,6Z,9Z,12Z,15Z) (UniProtKB: P23786; Carnitine palmitoyltransferase 2 EC 2.3.1.21; UniprotKB: Q92523; Carnitine palmitoyltransferase 1B EC 2.3.1.21; UniProtKB: P50416; Carnitine palmitoyltransferase 1A EC 2.3.1.21; PMID 9063439, 28916721)
114. CoA 18:5(3Z,6Z,9Z,12Z,15Z) is converted to CoA 18:5(2E,6Z,9Z,12Z,15Z)
115. CoA 18:5(2E,6Z,9Z,12Z,15Z) is converted to CoA 18:4(6Z,9Z,12Z,15Z);3OH[S]
116. CoA 18:4(6Z,9Z,12Z,15Z);3OH[S] is converted to CoA 18:4(6Z,9Z,12Z,15Z);3oxo
117. CoA 18:4(6Z,9Z,12Z,15Z);3OH[S] <=> CAR 18:4(6Z,9Z,12Z,15Z);3OH[S] (UniProtKB: P23786; Carnitine palmitoyltransferase 2 EC 2.3.1.21; UniprotKB: Q92523; Carnitine palmitoyltransferase 1B EC 2.3.1.21; UniProtKB: P50416; Carnitine palmitoyltransferase 1A EC 2.3.1.21; PMID 9063439, 28916721)
118. CoA 18:4(6Z,9Z,12Z,15Z);3oxo is converted to CoA 16:4(4Z,7Z,10Z,13Z) + CoA 2:0
119. CoA 16:4(4Z,7Z,10Z,13Z) <=> CAR 16:4(4Z,7Z,10Z,13Z) (UniProtKB: P23786; Carnitine palmitoyltransferase 2 EC 2.3.1.21; UniprotKB: Q92523; Carnitine palmitoyltransferase 1B EC 2.3.1.21; UniProtKB: P50416; Carnitine palmitoyltransferase 1A EC 2.3.1.21; PMID 9063439, 28916721)
120. CoA 16:4(4Z,7Z,10Z,13Z) is converted to CoA 16:5(2E,4Z,7Z,10Z,13Z)
121. CoA 16:5(2E,4Z,7Z,10Z,13Z) is converted to CoA 16:4(3E,7Z,10Z,13Z)
122. CoA 16:4(3E,7Z,10Z,13Z) is converted to CoA 16:4(2E,7Z,10Z,13Z)
123. CoA 16:4(2E,7Z,10Z,13Z) is converted to CoA 16:3(7Z,10Z,13Z);3OH[S]
124. CoA 16:4(2E,7Z,10Z,13Z) <=> CAR 16:4(2E,7Z,10Z,13Z) (UniProtKB: P23786; Carnitine palmitoyltransferase 2 EC 2.3.1.21; UniprotKB: Q92523; Carnitine palmitoyltransferase 1B EC 2.3.1.21; UniProtKB: P50416; Carnitine palmitoyltransferase 1A EC 2.3.1.21; PMID 9063439, 28916721)
125. CoA 16:3(7Z,10Z,13Z);3OH[S] is converted to CoA 16:3(7Z,10Z,13Z);3oxo
126. CoA 16:3(7Z,10Z,13Z);3OH[S] <=> CAR 16:3(7Z,10Z,13Z);3OH[S] (UniProtKB: P23786; Carnitine palmitoyltransferase 2 EC 2.3.1.21; UniprotKB: Q92523; Carnitine palmitoyltransferase 1B EC 2.3.1.21; UniProtKB: P50416; Carnitine palmitoyltransferase 1A EC 2.3.1.21; PMID 9063439, 28916721)
127. CoA 16:3(7Z,10Z,13Z);3oxo is converted to CoA 14:3(5Z,8Z,11Z) + CoA 2:0
128. CoA 14:3(5Z,8Z,11Z) <=> CAR 14:3(5Z,8Z,11Z) (UniProtKB: P23786; Carnitine palmitoyltransferase 2 EC 2.3.1.21; UniprotKB: Q92523; Carnitine palmitoyltransferase 1B EC 2.3.1.21; UniProtKB: P50416; Carnitine palmitoyltransferase 1A EC 2.3.1.21; UniProtKB: Q9UKG9; Carnitine O-octanoyltransferase EC 2.3.1.137; PMID 10486279, 9063439, 28916721)
129. CoA 14:3(5Z,8Z,11Z) is converted to CoA 14:4(2E,5Z,8Z,11Z)
130. CoA 14:4(2E,5Z,8Z,11Z) is converted to CoA 14:3(5Z,8Z,11Z);3OH[S]
131. CoA 14:3(5Z,8Z,11Z);3OH[S] is converted to CoA 14:3(5Z,8Z,11Z);3oxo
132. CoA 14:3(5Z,8Z,11Z);3OH[S] <=> CAR 14:3(5Z,8Z,11Z);3OH[S] (UniProtKB: P23786; Carnitine palmitoyltransferase 2 EC 2.3.1.21; UniprotKB: Q92523; Carnitine palmitoyltransferase 1B EC 2.3.1.21; UniProtKB: P50416; Carnitine palmitoyltransferase 1A EC 2.3.1.21; UniProtKB: Q9UKG9; Carnitine O-octanoyltransferase EC 2.3.1.137; PMID 10486279, 9063439, 28916721)
133. CoA 14:3(5Z,8Z,11Z);3oxo is converted to CoA 12:3(3Z,6Z,9Z) + CoA 2:0
134. CoA 12:3(3Z,6Z,9Z) <=> CAR 12:3(3Z,6Z,9Z) (UniProtKB: P23786; Carnitine palmitoyltransferase 2 EC 2.3.1.21; UniprotKB: Q92523; Carnitine palmitoyltransferase 1B EC 2.3.1.21; UniProtKB: P50416; Carnitine palmitoyltransferase 1A EC 2.3.1.21; UniProtKB: Q9UKG9; Carnitine O-octanoyltransferase EC 2.3.1.137; PMID 10486279, 9063439, 28916721)
135. CoA 12:3(3Z,6Z,9Z) is converted to CoA 12:3(2E,6Z,9Z)
136. CoA 12:3(2E,6Z,9Z) is converted to CoA 12:2(6Z,9Z);3OH[S]
137. CoA 12:2(6Z,9Z);3OH[S] is converted to CoA 12:2(6Z,9Z);3oxo
138. CoA 12:2(6Z,9Z);3OH[S] <=> CAR 12:2(6Z,9Z);3OH[S] (UniProtKB: P23786; Carnitine palmitoyltransferase 2 EC 2.3.1.21; UniprotKB: Q92523; Carnitine palmitoyltransferase 1B EC 2.3.1.21; UniProtKB: P50416; Carnitine palmitoyltransferase 1A EC 2.3.1.21; UniProtKB: Q9UKG9; Carnitine O-octanoyltransferase EC 2.3.1.137; PMID 10486279, 9063439, 28916721)
139. CoA 12:2(6Z,9Z);3oxo is converted to CoA 10:2(4Z,7Z) + CoA 2:0
140. CoA 10:2(4Z,7Z) <=> CAR 10:2(4Z,7Z) (UniProtKB: P23786; Carnitine palmitoyltransferase 2 EC 2.3.1.21; UniprotKB: Q92523; Carnitine palmitoyltransferase 1B EC 2.3.1.21; UniProtKB: P50416; Carnitine palmitoyltransferase 1A EC 2.3.1.21; UniProtKB: Q9UKG9; Carnitine O-octanoyltransferase EC 2.3.1.137; UniProtKB: P43155; Carnitine acetyltransferase EC 2.3.1.7; PMID 10486279, 9063439, 28916721)
141. CoA 10:2(4Z,7Z) is converted to CoA 10:3(2E,4Z,7Z)
142. CoA 10:3(2E,4Z,7Z) is converted to CoA 10:2(3E,7Z)
143. CoA 10:2(3E,7Z) is converted to CoA 10:2(2E,7Z)
144. CoA 10:2(2E,7Z) is converted to CoA 10:1(7Z);3OH[S]
145. CoA 10:2(2E,7Z) <=> CAR 10:2(2E,7Z) (UniProtKB: P23786; Carnitine palmitoyltransferase 2 EC 2.3.1.21; UniprotKB: Q92523; Carnitine palmitoyltransferase 1B EC 2.3.1.21; UniProtKB: P50416; Carnitine palmitoyltransferase 1A EC 2.3.1.21; UniProtKB: Q9UKG9; Carnitine O-octanoyltransferase EC 2.3.1.137; UniProtKB: P43155; Carnitine acetyltransferase EC 2.3.1.7; PMID 10486279, 9063439, 28916721)
146. CoA 10:1(7Z);3OH[S] is converted to CoA 10:1(7Z);3oxo
147. CoA 10:1(7Z);3OH[S] <=> CAR 10:1(7Z);3OH[S] (UniProtKB: P23786; Carnitine palmitoyltransferase 2 EC 2.3.1.21; UniprotKB: Q92523; Carnitine palmitoyltransferase 1B EC 2.3.1.21; UniProtKB: P50416; Carnitine palmitoyltransferase 1A EC 2.3.1.21; UniProtKB: Q9UKG9; Carnitine O-octanoyltransferase EC 2.3.1.137; UniProtKB: P43155; Carnitine acetyltransferase EC 2.3.1.7; PMID 10486279, 9063439, 28916721)
148. CoA 10:1(7Z);3oxo is converted to CoA 8:1(5Z) + CoA 2:0
149. CoA 8:1(5Z) <=> CAR 8:1(5Z) (UniProtKB: P23786; Carnitine palmitoyltransferase 2 EC 2.3.1.21; UniprotKB: Q92523; Carnitine palmitoyltransferase 1B EC 2.3.1.21; UniProtKB: P50416; Carnitine palmitoyltransferase 1A EC 2.3.1.21; UniProtKB: Q9UKG9; Carnitine O-octanoyltransferase EC 2.3.1.137; UniProtKB: P43155; Carnitine acetyltransferase EC 2.3.1.7; PMID 10486279, 9063439, 28916721)
150. CoA 8:1(5Z) is converted to CoA 8:2(2E,5Z)
151. CoA 8:2(2E,5Z) is converted to CoA 8:1(5Z);3OH[S]
152. CoA 8:1(5Z);3OH[S] is converted to CoA 8:1(5Z);3oxo
153. CoA 8:1(5Z);3OH[S] <=> CAR 8:1(5Z);3OH[S] (UniProtKB: P23786; Carnitine palmitoyltransferase 2 EC 2.3.1.21; UniprotKB: Q92523; Carnitine palmitoyltransferase 1B EC 2.3.1.21; UniProtKB: P50416; Carnitine palmitoyltransferase 1A EC 2.3.1.21; UniProtKB: Q9UKG9; Carnitine O-octanoyltransferase EC 2.3.1.137; UniProtKB: P43155; Carnitine acetyltransferase EC 2.3.1.7; PMID 10486279, 9063439, 28916721)
154. CoA 8:1(5Z);3oxo is converted to CoA 6:1(3Z) + CoA 2:0
155. CoA 6:1(3Z) is converted to CoA 6:1(2E)
156. Oleic acid FA 18:1(9Z) is converted to CoA 18:1(9Z)
157. CoA 18:1(9Z) <=> CAR 18:1(9Z) (Rhea 44856; UniProtKB: P23786; Carnitine palmitoyltransferase 2 EC 2.3.1.21; UniprotKB: Q92523; Carnitine palmitoyltransferase 1B EC 2.3.1.21; UniProtKB: P50416; Carnitine palmitoyltransferase 1A EC 2.3.1.21; PMID 9063439, 28916721)
158. CoA 18:1(9Z) is converted to CoA 18:2(2E,9Z)
159. CoA 18:2(2E,9Z) is converted to CoA 18:1(9Z);3OH[S]
160. CoA 18:1(9Z);3OH[S] is converted to CoA 18:1(9Z);3oxo
161. CoA 18:1(9Z);3OH[S] <=> CAR 18:1(9Z);3OH[S] (UniProtKB: P23786; Carnitine palmitoyltransferase 2 EC 2.3.1.21; UniprotKB: Q92523; Carnitine palmitoyltransferase 1B EC 2.3.1.21; UniProtKB: P50416; Carnitine palmitoyltransferase 1A EC 2.3.1.21; PMID 9063439, 28916721)
162. CoA 18:1(9Z);3oxo is converted to CoA 16:1(7Z) + CoA 2:0
163. CoA 16:1(7Z) <=> CAR 16:1(7Z) (UniProtKB: P23786; Carnitine palmitoyltransferase 2 EC 2.3.1.21; UniprotKB: Q92523; Carnitine palmitoyltransferase 1B EC 2.3.1.21; UniProtKB: P50416; Carnitine palmitoyltransferase 1A EC 2.3.1.21; PMID 9063439, 28916721)
164. CoA 16:1(7Z) is converted to CoA 16:2(2E,7Z)
165. CoA 16:2(2E,7Z) is converted to CoA 16:1(7Z);3OH[S]
166. CoA 16:1(7Z);3OH[S] is converted to CoA 16:1(7Z);3oxo
167. CoA 16:1(7Z);3OH[S] <=> CAR 16:1(7Z);3OH[S] (UniProtKB: P23786; Carnitine palmitoyltransferase 2 EC 2.3.1.21; UniprotKB: Q92523; Carnitine palmitoyltransferase 1B EC 2.3.1.21; UniProtKB: P50416; Carnitine palmitoyltransferase 1A EC 2.3.1.21; PMID 9063439, 28916721)
168. CoA 16:1(7Z);3oxo is converted to CoA 14:1(5Z) + CoA 2:0
169. CoA 14:1(5Z) <=> CAR 14:1(5Z) (Rhea 44852; UniProtKB: P23786; Carnitine palmitoyltransferase 2 EC 2.3.1.21; UniprotKB: Q92523; Carnitine palmitoyltransferase 1B EC 2.3.1.21; UniProtKB: P50416; Carnitine palmitoyltransferase 1A EC 2.3.1.21; UniProtKB: Q9UKG9; Carnitine O-octanoyltransferase EC 2.3.1.137; PMID 10486279, 9063439, 28916721)
170. CoA 14:1(5Z) is converted to CoA 14:2(2E,5Z)
171. CoA 14:2(2E,5Z) is converted to CoA 14:1(5Z);3OH[S]
172. CoA 14:1(5Z);3OH[S] is converted to CoA 14:1(5Z);3oxo
173. CoA 14:1(5Z);3OH[S] <=> CAR 14:1(5Z);3OH[S] (UniProtKB: P23786; Carnitine palmitoyltransferase 2 EC 2.3.1.21; UniprotKB: Q92523; Carnitine palmitoyltransferase 1B EC 2.3.1.21; UniProtKB: P50416; Carnitine palmitoyltransferase 1A EC 2.3.1.21; UniProtKB: Q9UKG9; Carnitine O-octanoyltransferase EC 2.3.1.137; PMID 10486279, 9063439, 28916721)
174. CoA 14:1(5Z);3oxo is converted to CoA 12:1(3Z) + CoA 2:0
175. CoA 12:1(3Z) is converted to CoA 12:1(2E)
176. Palmitoleic acid FA 16:1(9Z) is converted to CoA 16:1(9Z)
177. CoA 16:1(9Z) <=> CAR 16:1(9Z) (UniProtKB: P23786; Carnitine palmitoyltransferase 2 EC 2.3.1.21; UniprotKB: Q92523; Carnitine palmitoyltransferase 1B EC 2.3.1.21; UniProtKB: P50416; Carnitine palmitoyltransferase 1A EC 2.3.1.21; PMID 9063439, 28916721)
178. CoA 16:1(9Z) is converted to CoA 16:2(2E,9Z)
179. CoA 16:2(2E,9Z) is converted to CoA 16:1(9Z);3OH[S]
180. CoA 16:1(9Z);3OH[S] is converted to CoA 16:1(9Z);3oxo
181. CoA 16:1(9Z);3OH[S] <=> CAR 16:1(9Z);3OH[S] (UniProtKB: P23786; Carnitine palmitoyltransferase 2 EC 2.3.1.21; UniprotKB: Q92523; Carnitine palmitoyltransferase 1B EC 2.3.1.21; UniProtKB: P50416; Carnitine palmitoyltransferase 1A EC 2.3.1.21; PMID 9063439, 28916721)
182. CoA 16:1(9Z);3oxo is converted to CoA 14:1(7Z) + CoA 2:0
183. CoA 14:1(7Z) <=> CAR 14:1(7Z) (UniProtKB: P23786; Carnitine palmitoyltransferase 2 EC 2.3.1.21; UniprotKB: Q92523; Carnitine palmitoyltransferase 1B EC 2.3.1.21; UniProtKB: P50416; Carnitine palmitoyltransferase 1A EC 2.3.1.21; UniProtKB: Q9UKG9; Carnitine O-octanoyltransferase EC 2.3.1.137; PMID 10486279, 9063439, 28916721)
184. CoA 14:1(7Z) is converted to CoA 14:2(2E,7Z)
185. CoA 14:2(2E,7Z) is converted to CoA 14:1(7Z);3OH[S]
186. CoA 14:1(7Z);3OH[S] is converted to CoA 14:1(7Z);3oxo
187. CoA 14:1(7Z);3OH[S] <=> CAR 14:1(7Z);3OH[S] (UniProtKB: P23786; Carnitine palmitoyltransferase 2 EC 2.3.1.21; UniprotKB: Q92523; Carnitine palmitoyltransferase 1B EC 2.3.1.21; UniProtKB: P50416; Carnitine palmitoyltransferase 1A EC 2.3.1.21; UniProtKB: Q9UKG9; Carnitine O-octanoyltransferase EC 2.3.1.137; PMID 10486279, 9063439, 28916721)
188. CoA 14:1(7Z);3oxo is converted to CoA 12:1(5Z) + CoA 2:0
189. CoA 12:1(5Z) <=> CAR 12:1(5Z) (UniProtKB: P23786; Carnitine palmitoyltransferase 2 EC 2.3.1.21; UniprotKB: Q92523; Carnitine palmitoyltransferase 1B EC 2.3.1.21; UniProtKB: P50416; Carnitine palmitoyltransferase 1A EC 2.3.1.21; UniProtKB: Q9UKG9; Carnitine O-octanoyltransferase EC 2.3.1.137; PMID 10486279, 9063439, 28916721)
190. CoA 12:1(5Z) is converted to CoA 12:2(2E,5Z)
191. CoA 12:2(2E,5Z) is converted to CoA 12:1(5Z);3OH[S]
192. CoA 12:1(5Z);3OH[S] is converted to CoA 12:1(5Z);3oxo
193. CoA 12:1(5Z);3OH[S] <=> CAR 12:1(5Z);3OH[S] (UniProtKB: P23786; Carnitine palmitoyltransferase 2 EC 2.3.1.21; UniprotKB: Q92523; Carnitine palmitoyltransferase 1B EC 2.3.1.21; UniProtKB: P50416; Carnitine palmitoyltransferase 1A EC 2.3.1.21; UniProtKB: Q9UKG9; Carnitine O-octanoyltransferase EC 2.3.1.137; PMID 10486279, 9063439, 28916721)
194. CoA 12:1(5Z);3oxo is converted to CoA 10:1(3Z) + CoA 2:0
195. CoA 10:1(3Z) <=> CAR 10:1(3Z) (UniProtKB: P23786; Carnitine palmitoyltransferase 2 EC 2.3.1.21; UniprotKB: Q92523; Carnitine palmitoyltransferase 1B EC 2.3.1.21; UniProtKB: P50416; Carnitine palmitoyltransferase 1A EC 2.3.1.21; UniProtKB: Q9UKG9; Carnitine O-octanoyltransferase EC 2.3.1.137; UniProtKB: P43155; Carnitine acetyltransferase EC 2.3.1.7; PMID 10486279, 9063439, 28916721)
196. CoA 10:1(3Z) is converted to CoA 10:1(2E)
197. CAR 22:7(2E,4Z,7Z,10Z,13Z,16Z,19Z) <=> CoA 22:7(2E,4Z,7Z,10Z,13Z,16Z,19Z) (UniprotKB: Q92523; Carnitine palmitoyltransferase 1B EC 2.3.1.21; UniProtKB: P50416; Carnitine palmitoyltransferase 1A EC 2.3.1.21; PMID 9063439)
198. CAR 16:2(2E,9Z) <=> CoA 16:2(2E,9Z) (UniProtKB: P23786; Carnitine palmitoyltransferase 2 EC 2.3.1.21; UniprotKB: Q92523; Carnitine palmitoyltransferase 1B EC 2.3.1.21; UniProtKB: P50416; Carnitine palmitoyltransferase 1A EC 2.3.1.21; PMID 9063439, 28916721)
199. CAR 17:1(2E);17COOH <=> CoA 17:1(2E);17COOH (UniProtKB: P23786; Carnitine palmitoyltransferase 2 EC 2.3.1.21; UniprotKB: Q92523; Carnitine palmitoyltransferase 1B EC 2.3.1.21; UniProtKB: P50416; Carnitine palmitoyltransferase 1A EC 2.3.1.21; PMID 9063439, 28916721)
200. CAR 18:1(2E) <=> CoA 18:1(2E) (UniProtKB: P23786; Carnitine palmitoyltransferase 2 EC 2.3.1.21; UniprotKB: Q92523; Carnitine palmitoyltransferase 1B EC 2.3.1.21; UniProtKB: P50416; Carnitine palmitoyltransferase 1A EC 2.3.1.21; PMID 9063439, 28916721)
201. CAR 18:2(2E,9Z) <=> CoA 18:2(2E,9Z) (UniProtKB: P23786; Carnitine palmitoyltransferase 2 EC 2.3.1.21; UniprotKB: Q92523; Carnitine palmitoyltransferase 1B EC 2.3.1.21; UniProtKB: P50416; Carnitine palmitoyltransferase 1A EC 2.3.1.21; PMID 9063439, 28916721)
202. CAR 22:6(3E,7Z,10Z,13Z,16Z,19Z) <=> CoA 22:6(3E,7Z,10Z,13Z,16Z,19Z) (UniprotKB: Q92523; Carnitine palmitoyltransferase 1B EC 2.3.1.21; UniProtKB: P50416; Carnitine palmitoyltransferase 1A EC 2.3.1.21; PMID 9063439)
203. CAR 2:0 <=> CoA 2:0 (UniProtKB: P43155; Carnitine acetyltransferase EC 2.3.1.7)
204. Eicosapentaenoic acid FA 20:5(5Z,8Z,11Z,14Z,17Z) is converted to CoA 20:5(5Z,8Z,11Z,14Z,17Z)
205. Palmitic acid FA 16:0 is converted to CoA 16:0
206. Palmitic acid FA 16:0 is converted to FA 16:0;16OH
207. FA 16:0;16OH is converted to FA 16:0;16oxo
208. FA 16:0;16oxo is converted to FA 15:0;15COOH
209. FA 15:0;15COOH is converted to CoA 15:0;15COOH
210. CAR 20:6(2E,5Z,8Z,11Z,14Z,17Z) <=> CoA 20:6(2E,5Z,8Z,11Z,14Z,17Z) (UniProtKB: P23786; Carnitine palmitoyltransferase 2 EC 2.3.1.21; UniprotKB: Q92523; Carnitine palmitoyltransferase 1B EC 2.3.1.21; UniProtKB: P50416; Carnitine palmitoyltransferase 1A EC 2.3.1.21; PMID 9063439, 28916721)
211. CAR 14:2(2E,7Z) <=> CoA 14:2(2E,7Z) (UniProtKB: P23786; Carnitine palmitoyltransferase 2 EC 2.3.1.21; UniprotKB: Q92523; Carnitine palmitoyltransferase 1B EC 2.3.1.21; UniProtKB: P50416; Carnitine palmitoyltransferase 1A EC 2.3.1.21; UniProtKB: Q9UKG9; Carnitine O-octanoyltransferase EC 2.3.1.137; PMID 10486279, 9063439, 28916721)
212. CAR 15:1(2E);15COOH <=> CoA 15:1(2E);15COOH (UniProtKB: P23786; Carnitine palmitoyltransferase 2 EC 2.3.1.21; UniprotKB: Q92523; Carnitine palmitoyltransferase 1B EC 2.3.1.21; UniProtKB: P50416; Carnitine palmitoyltransferase 1A EC 2.3.1.21; PMID 9063439, 28916721)
213. CAR 16:1(2E) <=> CoA 16:1(2E) (UniProtKB: P23786; Carnitine palmitoyltransferase 2 EC 2.3.1.21; UniprotKB: Q92523; Carnitine palmitoyltransferase 1B EC 2.3.1.21; UniProtKB: P50416; Carnitine palmitoyltransferase 1A EC 2.3.1.21; PMID 9063439, 28916721)
214. CAR 16:2(2E,7Z) <=> CoA 16:2(2E,7Z) (UniProtKB: P23786; Carnitine palmitoyltransferase 2 EC 2.3.1.21; UniprotKB: Q92523; Carnitine palmitoyltransferase 1B EC 2.3.1.21; UniProtKB: P50416; Carnitine palmitoyltransferase 1A EC 2.3.1.21; PMID 9063439, 28916721)
215. alpha-Linolenic acid FA 18:3(9Z,12Z,15Z) is converted to CoA 18:3(9Z,12Z,15Z)
216. CoA 18:3(9Z,12Z,15Z) <=> CAR 18:3(9Z,12Z,15Z) (UniProtKB: P23786; Carnitine palmitoyltransferase 2 EC 2.3.1.21; UniprotKB: Q92523; Carnitine palmitoyltransferase 1B EC 2.3.1.21; UniProtKB: P50416; Carnitine palmitoyltransferase 1A EC 2.3.1.21; PMID 9063439, 28916721)
217. CoA 18:3(9Z,12Z,15Z) is converted to CoA 18:4(2E,9Z,12Z,15Z)
218. CoA 18:4(2E,9Z,12Z,15Z) is converted to CoA 18:3(9Z,12Z,15Z);3OH[S]
219. CoA 18:3(9Z,12Z,15Z);3OH[S] is converted to CoA 18:3(9Z,12Z,15Z);3oxo
220. CoA 18:3(9Z,12Z,15Z);3OH[S] <=> CAR 18:3(9Z,12Z,15Z);3OH[S] (UniProtKB: P23786; Carnitine palmitoyltransferase 2 EC 2.3.1.21; UniprotKB: Q92523; Carnitine palmitoyltransferase 1B EC 2.3.1.21; UniProtKB: P50416; Carnitine palmitoyltransferase 1A EC 2.3.1.21; PMID 9063439, 28916721)
221. CoA 18:3(9Z,12Z,15Z);3oxo is converted to CoA 16:3(7Z,10Z,13Z) + CoA 2:0
222. CoA 16:3(7Z,10Z,13Z) <=> CAR 16:3(7Z,10Z,13Z) (UniProtKB: P23786; Carnitine palmitoyltransferase 2 EC 2.3.1.21; UniprotKB: Q92523; Carnitine palmitoyltransferase 1B EC 2.3.1.21; UniProtKB: P50416; Carnitine palmitoyltransferase 1A EC 2.3.1.21; PMID 9063439, 28916721)
223. CoA 16:3(7Z,10Z,13Z) is converted to CoA 16:4(2E,7Z,10Z,13Z)
224. Myristic acid FA 14:0 is converted to CoA 14:0
225. Myristic acid FA 14:0 is converted to FA 14:0;14OH
226. FA 14:0;14OH is converted to FA 14:0;14oxo
227. FA 14:0;14oxo is converted to FA 13:0;13COOH
228. FA 13:0;13COOH is converted to CoA 13:0;13COOH
229. CAR 18:4(2E,9Z,12Z,15Z) <=> CoA 18:4(2E,9Z,12Z,15Z) (UniProtKB: P23786; Carnitine palmitoyltransferase 2 EC 2.3.1.21; UniprotKB: Q92523; Carnitine palmitoyltransferase 1B EC 2.3.1.21; UniProtKB: P50416; Carnitine palmitoyltransferase 1A EC 2.3.1.21; PMID 9063439, 28916721)
230. CAR 18:5(2E,6Z,9Z,12Z,15Z) <=> CoA 18:5(2E,6Z,9Z,12Z,15Z) (UniProtKB: P23786; Carnitine palmitoyltransferase 2 EC 2.3.1.21; UniprotKB: Q92523; Carnitine palmitoyltransferase 1B EC 2.3.1.21; UniProtKB: P50416; Carnitine palmitoyltransferase 1A EC 2.3.1.21; PMID 9063439, 28916721)
231. CAR 13:1(2E);13COOH <=> CoA 13:1(2E);13COOH (UniProtKB: P23786; Carnitine palmitoyltransferase 2 EC 2.3.1.21; UniprotKB: Q92523; Carnitine palmitoyltransferase 1B EC 2.3.1.21; UniProtKB: P50416; Carnitine palmitoyltransferase 1A EC 2.3.1.21; UniProtKB: Q9UKG9; Carnitine O-octanoyltransferase EC 2.3.1.137; PMID 10486279, 9063439, 28916721)
232. CAR 12:2(2E,5Z) <=> CoA 12:2(2E,5Z) (UniProtKB: P23786; Carnitine palmitoyltransferase 2 EC 2.3.1.21; UniprotKB: Q92523; Carnitine palmitoyltransferase 1B EC 2.3.1.21; UniProtKB: P50416; Carnitine palmitoyltransferase 1A EC 2.3.1.21; UniProtKB: Q9UKG9; Carnitine O-octanoyltransferase EC 2.3.1.137; PMID 10486279, 9063439, 28916721)
233. CAR 14:1(2E) <=> CoA 14:1(2E) (UniProtKB: P23786; Carnitine palmitoyltransferase 2 EC 2.3.1.21; UniprotKB: Q92523; Carnitine palmitoyltransferase 1B EC 2.3.1.21; UniProtKB: P50416; Carnitine palmitoyltransferase 1A EC 2.3.1.21; UniProtKB: Q9UKG9; Carnitine O-octanoyltransferase EC 2.3.1.137; PMID 10486279, 9063439, 28916721)
234. CAR 14:2(2E,5Z) <=> CoA 14:2(2E,5Z) (UniProtKB: P23786; Carnitine palmitoyltransferase 2 EC 2.3.1.21; UniprotKB: Q92523; Carnitine palmitoyltransferase 1B EC 2.3.1.21; UniProtKB: P50416; Carnitine palmitoyltransferase 1A EC 2.3.1.21; UniProtKB: Q9UKG9; Carnitine O-octanoyltransferase EC 2.3.1.137; PMID 10486279, 9063439, 28916721)
235. FA 12:0 is converted to CoA 12:0
236. FA 12:0 is converted to FA 12:0;12OH
237. FA 12:0;12OH is converted to FA 12:0;12oxo
238. FA 12:0;12oxo is converted to FA 11:0;11COOH
239. FA 11:0;11COOH is converted to CoA 11:0;11COOH
240. CAR 16:5(2E,4Z,7Z,10Z,13Z) <=> CoA 16:5(2E,4Z,7Z,10Z,13Z) (UniProtKB: P23786; Carnitine palmitoyltransferase 2 EC 2.3.1.21; UniprotKB: Q92523; Carnitine palmitoyltransferase 1B EC 2.3.1.21; UniProtKB: P50416; Carnitine palmitoyltransferase 1A EC 2.3.1.21; PMID 9063439, 28916721)
241. CAR 11:1(2E);11COOH <=> CoA 11:1(2E);11COOH (UniProtKB: P23786; Carnitine palmitoyltransferase 2 EC 2.3.1.21; UniprotKB: Q92523; Carnitine palmitoyltransferase 1B EC 2.3.1.21; UniProtKB: P50416; Carnitine palmitoyltransferase 1A EC 2.3.1.21; UniProtKB: Q9UKG9; Carnitine O-octanoyltransferase EC 2.3.1.137; PMID 10486279, 9063439, 28916721)
242. CAR 12:1(2E) <=> CoA 12:1(2E) (UniProtKB: P23786; Carnitine palmitoyltransferase 2 EC 2.3.1.21; UniprotKB: Q92523; Carnitine palmitoyltransferase 1B EC 2.3.1.21; UniProtKB: P50416; Carnitine palmitoyltransferase 1A EC 2.3.1.21; UniProtKB: Q9UKG9; Carnitine O-octanoyltransferase EC 2.3.1.137; PMID 10486279, 9063439, 28916721)
243. Arachidonic acid FA 20:4(5Z,8Z,11Z,14Z) is converted to CoA 20:4(5Z,8Z,11Z,14Z)
244. CoA 20:4(5Z,8Z,11Z,14Z) <=> CAR 20:4(5Z,8Z,11Z,14Z) (UniProtKB: P23786; Carnitine palmitoyltransferase 2 EC 2.3.1.21; UniprotKB: Q92523; Carnitine palmitoyltransferase 1B EC 2.3.1.21; UniProtKB: P50416; Carnitine palmitoyltransferase 1A EC 2.3.1.21; PMID 9063439, 28916721)
245. CoA 20:4(5Z,8Z,11Z,14Z) is converted to CoA 20:5(2E,5Z,8Z,11Z,14Z)
246. CoA 20:5(2E,5Z,8Z,11Z,14Z) is converted to CoA 20:4(5Z,8Z,11Z,14Z);3OH[S]
247. CoA 20:4(5Z,8Z,11Z,14Z);3OH[S] is converted to CoA 20:4(5Z,8Z,11Z,14Z);3oxo
248. CoA 20:4(5Z,8Z,11Z,14Z);3OH[S] <=> CAR 20:4(5Z,8Z,11Z,14Z);3OH[S] (UniProtKB: P23786; Carnitine palmitoyltransferase 2 EC 2.3.1.21; UniprotKB: Q92523; Carnitine palmitoyltransferase 1B EC 2.3.1.21; UniProtKB: P50416; Carnitine palmitoyltransferase 1A EC 2.3.1.21; PMID 9063439, 28916721)